3-O-(beta-D-GlcA-(1->3)-beta-D-GalNAc-(1->4)-beta-D-GlcA-(1->3)-beta-D-Gal-(1->3)-beta-D-Gal-(1->4)-beta-D-Xyl)-L-seryl-[protein] (cpd42626) in ModelSEED biochemistry

Formed in:
- UDPglucuronate + 3-O-(beta-D-GalNAc-(1->4)-beta-D-GlcA-(1->3)-beta-D-Gal-(1->3)-beta-D-Gal-(1->4)-beta-D-Xyl)-L-seryl-[protein] <=> UDP + H+ + 3-O-(beta-D-GlcA-(1->3)-beta-D-GalNAc-(1->4)-beta-D-GlcA-(1->3)-beta-D-Gal-(1->3)-beta-D-Gal-(1->4)-beta-D-Xyl)-L-seryl-[protein] (rxn49546)
Consumed in:
- UDP-GalNAc + 3-O-(beta-D-GlcA-(1->3)-beta-D-GalNAc-(1->4)-beta-D-GlcA-(1->3)-beta-D-Gal-(1->3)-beta-D-Gal-(1->4)-beta-D-Xyl)-L-seryl-[protein] <=> UDP + H+ + 3-O-(beta-D-GalNAc-(1->4)-beta-D-GlcA-(1->3)-beta-D-GalNAc-(1->4)-beta-D-GlcA-(1->3)-beta-D-Gal-(1->3)-beta-D-Gal-(1->4)-beta-D-Xyl)-L-seryl-[protein] (rxn49371)